Organism: Staphylococcus aureus (strain MRSA252)

Member: GTP 3',8-cyclase, gene moaA (SAR2352), UniProt Q6GEG6, EC 4.1.99.22
  GTP + AH2 + S-adenosyl-L-methionine = (8S)-3',8-cyclo-7,8-dihydroguanosine 5'-triphosphate + 5'-deoxyadenosine + L-methionine + A + H(+) [RHEA:49576]
  Cofactors: [4Fe-4S] cluster
  Evidence for the pathway: by sequence model
Member: Molybdenum cofactor biosynthesis protein B, gene moaB (SAR2359), UniProt Q6GEF9
  Function: May be involved in the biosynthesis of molybdopterin.
Member: Cyclic pyranopterin monophosphate synthase, gene moaC (SAR2358), UniProt Q6GEG0, EC 4.6.1.17
  (8S)-3',8-cyclo-7,8-dihydroguanosine 5'-triphosphate = cyclic pyranopterin phosphate + diphosphate [RHEA:49580]
  Evidence for the pathway: by sequence model
Member: Molybdopterin synthase catalytic subunit, gene moaE (SAR2355), UniProt Q6GEG3, EC 2.8.1.12
  2 [molybdopterin-synthase sulfur-carrier protein]-C-terminal-Gly-aminoethanethioate + cyclic pyranopterin phosphate + H2O = molybdopterin + 2 [molybdopterin-synthase sulfur-carrier protein]-C-terminal Gly-Gly + 2 H(+) [RHEA:26333]
Member: Molybdopterin molybdenumtransferase, gene moeA (SAR2357), UniProt Q6GEG1, EC 2.10.1.1
  adenylyl-molybdopterin + molybdate = Mo-molybdopterin + AMP + H(+) [RHEA:35047]
  Cofactors: Mg(2+)
  Function: Catalyzes the insertion of molybdate into adenylated molybdopterin with the concomitant release of AMP.

Pathway: molybdopterin biosynthesis (cofactor biosynthesis) in Staphylococcus aureus (strain MRSA252).
